Automatic matches of the figure's words to Homo sapiens gene names (unchecked): SCAP, EBP, CALR, CANX, BCL2, TRAF2, ATF6, XBP1, AMFR, VCP, HSPH1

Caption: Canonical pathway representing “Unfolded protein response” obtained with Ingenuity Pathway Analysis (IPA) from the analysis of data set modulated by HT. Genes which expression was significantly modulated by HT are depicted together with others involved in the cascade (but not significantly modulated, depicted in gray). Complex or groups of genes are surrounded by a double line. Up-regulated genes are depicted in red.
Paper: Nutrigenomic Effect of Hydroxytyrosol in Vascular Endothelial Cells: A Transcriptomic Profile Analysis. Maria Annunziata Carluccio, et al. Nutrients. 2021 Nov;13(11):3990. PMC8623349, F6
Pathway figure: Nutrigenomic Effect of Hydroxytyrosol in Vascular Endothelial Cells: A Transcriptomic Profile Analysis
